17 alpha-Hydroxyprogesterone Caproate
Chrysemys picta, Comparative Toxicogenomics Database, MeSH D000077713

Interactions in context:
- 17 alpha-Hydroxyprogesterone Caproate inhibits the reaction [[6-fluorotestosterone co-treated with Norgestrel] binds to and results in increased activity of AR protein] (PMID 33049310)
- 17 alpha-Hydroxyprogesterone Caproate binds to and results in decreased activity of ESR1 protein (PMID 33049310)
